Pathway: [NiFe] hydrogenase maturation
Organism: Methanocaldococcus jannaschii (strain ATCC 43067 / DSM 2661 / JAL-1 / JCM 10045 / NBRC 100440) (Methanococcus jannaschii)

Class: Protein modification

Member: Probable carbamoyltransferase HypF, gene hypF (MJ0713), UniProt Q58123, EC 6.2.-.-
  C-terminal L-cysteinyl-[HypE protein] + carbamoyl phosphate + ATP + H2O = C-terminal S-carboxamide-L-cysteinyl-[HypE protein] + AMP + phosphate + diphosphate + H(+) [RHEA:55636]
  Function: Involved in the maturation of [NiFe] hydrogenases. Along with HypE, it catalyzes the synthesis of the CN ligands of the active site iron of [NiFe]-hydrogenases. HypF functions as a carbamoyl transferase using carbamoylphosphate as a substrate and transferring the carboxamido moiety in an ATP-dependent reaction to the thiolate of the C-terminal cysteine of HypE yielding a protein-S-carboxamide.
  Evidence for the pathway: by similarity
